One subsystem of Ponce-de-Léon2013 - Genome scale metabolic model for Blattabacterium cuenoti (iMP240) (BioModels MODEL1311070000), a genome-scale metabolic model of Blattabacterium cuenoti: 3 reactions and 3 genes.

- 3-Phospho-D-glycerate_C3H4O7P + Nicotinamide adenine dinucleotide_C21H26N7O14P2 <=> 3-Phosphohydroxypyruvate_C3H2O7P + H+_H + Nicotinamide adenine dinucleotide - reduced_C21H27N7O14P2 in the cytosol. phosphoglycerate dehydrogenase (EC 1.1.1.95), encoded by BLBBGE_283.
- 3-Phosphohydroxypyruvate_C3H2O7P + L-Glutamate_C5H8NO4 <=> 2-Oxoglutarate_C5H4O5 + O-Phospho-L-serine_C3H6NO6P in the cytosol. phosphoserine transaminase (EC 2.6.1.52), encoded by BLBBGE_428 or BLBBGE_144.
- H2O_H2O + O-Phospho-L-serine_C3H6NO6P => Phosphate_HO4P + L-Serine_C3H7NO3 in the cytosol. phosphoserine phosphatase (L-serine) (EC 3.1.3.3), no gene assigned.

Subsystem: Glycine and Serine Metabolism